Igha (MGI:MGI:96444)
GO-CAM causal activity model. Organism: Mus musculus.

Annotated activities:
- Igha has antigen binding; occurs in serum [direct assay: PMID 14988498]
- Igha has antigen binding [direct assay: PMID 8566034]
- Igha acts causally upstream of or within immunoglobulin mediated immune response [direct assay: PMID 8552190]
- Igha acts causally upstream of or within humoral immune response mediated by circulating immunoglobulin [direct assay: PMID 16492738]
- Igha acts causally upstream of or within mucosal immune response [direct assay: PMID 14988498]
Other statements:
- Igha (part of immunoglobulin complex, circulating (part of serum)) [direct assay: PMID 14988498]
- Igha (part of immunoglobulin complex, circulating) [direct assay: PMID 11057672]